Reaction: L-Leucyl-L-alanine (MNXM1371085) + Benzyloxycarbonyl-Ala-Gly (MNXM167176) = Benzyloxycarbonyl-Ala-Gly-Leu-Ala (MNXM167179) + H2O (WATER)
Not balanced or not checked.
Compounds:
- L-Leucyl-L-alanine (MNXM1371085; sabiorkM:24771), C9H18N2O3, charge 0, SMILES CC(C)CC(N)C(O)=NC(C)C(=O)O
- Benzyloxycarbonyl-Ala-Gly (MNXM167176; sabiorkM:29521)
- Benzyloxycarbonyl-Ala-Gly-Leu-Ala (MNXM167179; sabiorkM:29522)
- H2O (WATER; mnx:WATER), H2O, charge 0, SMILES [H]O[H]

The same reaction in each source database:
- SABIO-RK: H2O + Benzyloxycarbonyl-Ala-Gly-Leu-Ala = Leu-Ala + Benzyloxycarbonyl-Ala-Gly

Names: thermolysin
EC numbers: 3.4.24.27 (thermolysin)
Source identifiers: SABIO-RK 13851
MetaNetX MNXR132393
